POLE3 (polymerase (DNA directed), epsilon 3 (p17 subunit))
Signalling relations curated in SPIKE. Organism: Homo sapiens.

Member of: ATAC-type  (complex); ATAC-(p/CAF) (complex); DNA polymerase epsilon (complex)
Interacts with: POLE4 (Y2H) [PMID 17145710]; CHRAC1 (IP) [PMID 16189514]; DRAP1 (IP) [PMID 16189514, 16713569]; DR1 (IP) [PMID 16189514]; ATP6V0D1 (IP) [PMID 16713569]; POLE2 (Y2H) [PMID 17145710]; POLE (Y2H) [PMID 17145710]